Ucp1: innate immunity interactions
Curated in InnateDB. Organism: Mus musculus.

Med1 interacts with Ucp1 (physical association; Ucp1 dna). chromatin immunoprecipitation assay, brown adipose tissue, PMID 25644604